Text mining of the figure suggests these Homo sapiens genes: CLEC5A, HSPA5, CD14, CD209

Caption: Endocytotic entry pathway of the enveloped virus life cycle.
Paper: Crabohydrate-Related Inhibitors of Dengue Virus Entry. Kazuya I.P.J. Hidari, et al. Viruses. 2013 Feb;5(2):605-618. PMC3640517, F1
Pathway figure: Endocytotic entry pathway of the enveloped virus life cycle
